nordihydrocapsaicin
Homo sapiens, Comparative Toxicogenomics Database, MeSH C517386

Interactions in context:
- nordihydrocapsaicin analog binds to and results in decreased activity of TRPV1 protein (PMID 12922928)
